Organism: Nicotiana tabacum (Common tobacco)

Sub-pathway: S-adenosyl-L-methionine from L-methionine
Step 1 of 1: S-adenosylmethionine synthase 1, gene SAMS1, UniProt Q9M7K8, EC 2.5.1.6
  L-methionine + ATP + H2O = S-adenosyl-L-methionine + phosphate + diphosphate [RHEA:21080]
  Cofactors: Mn(2+), Mg(2+), Co(2+), K(+)
  Location: Cytoplasm
  Evidence for the pathway: by similarity
Step 1 of 1: S-adenosylmethionine synthase 2, gene SAMS2, UniProt Q6SYB9, EC 2.5.1.6
  L-methionine + ATP + H2O = S-adenosyl-L-methionine + phosphate + diphosphate [RHEA:21080]
  Cofactors: Mn(2+), Mg(2+), Co(2+), K(+)
  Location: Cytoplasm
  Evidence for the pathway: by similarity

Pathway: S-adenosyl-L-methionine biosynthesis (amino-acid biosynthesis) in Nicotiana tabacum (Common tobacco).
